# Renal dysplasia and retinal aplasia (disorder)
Organism: Homo sapiens
Source: DisGeNet, disease

Members (10):
1. CEP164, CEP290, INVS, IQCB1, NPHP1, NPHP3, NPHP4, SDCCAG8, TRAF3IP1, WDR19